Mtch2 (MGI:MGI:1929260)
GO-CAM causal activity model. Organism: Mus musculus.

Annotated activities:
- Mtch2 acts causally upstream of or within obsolete positive regulation of cysteine-type endopeptidase activity (occurs in hematopoietic stem cell) [mutant phenotype: PMID 26219591]
- Mtch2 acts causally upstream of or within negative regulation of mitochondrial membrane potential (occurs in hematopoietic stem cell) [mutant phenotype: PMID 26219591]
- Mtch2 acts causally upstream of or within positive regulation of intrinsic apoptotic signaling pathway in response to DNA damage (occurs in hematopoietic stem cell) [mutant phenotype: PMID 26219591]
- Mtch2 acts causally upstream of or within hematopoietic stem cell migration [mutant phenotype: PMID 26219591]
- Mtch2 acts causally upstream of or within protein localization to mitochondrion (primary input Bax) [mutant phenotype: PMID 23744079]
- Mtch2 acts causally upstream of or within protein localization to mitochondrion (occurs in hematopoietic stem cell; input Dnm1l) [mutant phenotype: PMID 26219591]
- Mtch2 acts causally upstream of or within protein localization to mitochondrion [sequence orthology: GO_REF:0000008]
- Mtch2 acts causally upstream of or within protein localization to mitochondrion (occurs in hepatocyte; primary input Bid) [mutant phenotype: PMID 20436477]
- Mtch2 acts causally upstream of or within mitochondrial ATP synthesis coupled electron transport (occurs in hematopoietic stem cell) [mutant phenotype: PMID 26219591]
- Mtch2 acts causally upstream of or within cellular response to radiation (occurs in hematopoietic stem cell) [mutant phenotype: PMID 26219591]
- Mtch2 acts causally upstream of or within regulation of mitochondrial membrane permeability involved in apoptotic process [genetic interaction: PMID 20436477]
- Mtch2 acts causally upstream of or within hepatocyte apoptotic process [genetic interaction: PMID 20436477]
- Mtch2 acts causally upstream of or within negative regulation of glycolytic process (occurs in hematopoietic stem cell) [mutant phenotype: PMID 26219591]
- Mtch2 acts causally upstream of or within hematopoietic stem cell homeostasis [mutant phenotype: PMID 26219591]
- Mtch2 acts causally upstream of or within protein localization to mitochondrion (occurs in hematopoietic stem cell) [mutant phenotype: PMID 26219591]
- Mtch2 acts causally upstream of or within lactate metabolic process (occurs in hematopoietic stem cell) [mutant phenotype: PMID 26219591]
- Mtch2 has protein binding; input Bid [physical interaction: PMID 20436477]
Other statements:
- Mtch2 (located in mitochondrial inner membrane) [high throughput direct assay: PMID 12865426]
- Mtch2 (located in mitochondrial outer membrane (part of liver)) [direct assay: PMID 20436477]
- Mtch2 (located in mitochondrion) [high throughput direct assay: PMID 18614015]